Type: protein
Organism: Homo sapiens

Targets:
[this protein] up-regulates the activity of CACNA1D by binding. PMID 28642685
[this protein] up-regulates the activity of RAB3A by relocalization. PMID 31679900
[this protein] up-regulates the activity of RAB3C by relocalization. PMID 31679900
[this protein] up-regulates the activity of UNC13B by relocalization. PMID 31679900

Regulator: RIMS3
Identifier: Q9UJD0
Protein name: Regulating synaptic membrane exocytosis protein 3